Organism: Mus musculus

Receptors in cell-cell communication lists:
1. Notch1 (Neurogenic locus notch homolog protein 1): listed by CellTalkDB, ConnectomeDB2025, LIANA mouse consensus; inferred from the human pair; PMID 15082708
2. Ptprg (Receptor-type tyrosine-protein phosphatase gamma): listed by ConnectomeDB2025, LIANA mouse consensus; PMID 20133774

Ligand: Cntn6
Protein name: Contactin-6